Text mining of the figure suggests these Homo sapiens genes: TNF, FAS, OMP

Caption: Methods for observation and quantification of apoptosis. (A) The intrinsic and extrinsic pathways of apoptosis are triggered by different lethal stimuli but converge on the activation of caspase-3 and caspase-7. (B) BH3 profiling measures the apoptotic priming of cells by measuring mitochondrial membrane potential after the addition of a BH3 peptide, which induces MOMP more readily in highly primed cells, resulting in decreased JC-1 fluorescence. (C) Reporters for various intermediate steps in the execution of the apoptotic pathway reveal the kinetics of these death mechanisms. For example, reporters for MOMP and effector caspase activity reveal that heterogeneity in death kinetics after application of TRAIL is attributable to cell-to-cell differences in time to MOMP, whereas time from MOMP to caspase-3 activation is highly homogeneous. Caspase activity can be measured by Förster resonance energy transfer (FRET) reporters that contain peptide sequences that are recognized and cleaved by caspases. (D) The CaspaseTracker system allows for the identification of cells that have undergone anastasis and their descendants. Caspase activity activates FLPase, which irreversibly induces the expression of GFP. All cells expressing GFP have therefore either survived caspase activation by undergoing anastasis themselves or are descended from another anastatic cell. Analysis of Drosophila expressing the CaspaseTracker reporter reveals a high frequency of anastasis in vivo over the course of development.
Paper: The Impact of Non-Genetic Heterogeneity on Cancer Cell Death. Zintis Inde, et al. Crit Rev Biochem Mol Biol. 2018 Feb;53(1):99-114. PMC6089072, Figure 3
Pathway figure: Methods for observation and quantification of apoptosis
